EC 1.1.1.83: D-malate dehydrogenase (decarboxylating) (BRENDA)
Synonyms: D-malate dehydrogenase, D-malic enzyme, dehydrogenase, D-malate (decarboxylating), dmlA
KEGG pathways: Butanoate metabolism
MetaCyc pathways: D-malate degradation

Protein in Cereibacter sphaeroides: bifunctional L(+)-tartrate dehydrogenase-D(+)-malate dehydrogenase,decarboxylating, EC 1.1.1.93/EC 1.1.1.83 [Ebbighausen 1984]; studied in [Giffhorn 1983]
Substrates and products in Cereibacter sphaeroides: (R)-malate + NAD+ -> pyruvate + CO2 + NADH [Ebbighausen 1984, Giffhorn 1983]; bifunctional L(+)-tartrate dehydrogenase (decarboxylating) EC 1.1.1.93/EC 1.1.1.83 also catalyzes nonoxidative decarboxylation of L-tartrate [Ebbighausen 1984, Giffhorn 1983]
Cofactors in Cereibacter sphaeroides: NAD+ [Ebbighausen 1984, Giffhorn 1983]
Metals and ions in Cereibacter sphaeroides: Co2+ (1 mM, 30% of the activity with Mn2+) [Giffhorn 1983]; K2SO4 (50 mM, 56% of the activity with Mn2+) [Giffhorn 1983]; KCl (50 mM, 63% of the activity with Mn2+) [Giffhorn 1983]; Mg2+ (5 mM, 59% of the activity with Mn2+) [Giffhorn 1983]; Mn2+ (Km: 0.016 mM, optimal activity in presence of both Mn2+ and NH4+) [Giffhorn 1983]; NaCl (50 mM, 19% of the activity with Mn2+) [Giffhorn 1983]; Zn2+ (0.1 mM, 14% of the activity with Mn2+) [Giffhorn 1983]
Activators (+) in Cereibacter sphaeroides: NH4+ (optimal activity in presence of both Mn2+ and NH4+) [Giffhorn 1983]
Inhibitors (-) in Cereibacter sphaeroides: ATP [Giffhorn 1983]; Dihydroxyfumarate (noncompetitive) [Giffhorn 1983]; iodoacetate [Giffhorn 1983]; L-Tartrate (competitive with respect to D-malate) [Giffhorn 1983]; meso-tartrate (competitive) [Giffhorn 1983]; oxaloacetate (competitive) [Giffhorn 1983]
KM in Cereibacter sphaeroides: 0.13 mM for NAD+ [Giffhorn 1983]; 0.17 mM for D-malate [Giffhorn 1983]
Specific activity in Cereibacter sphaeroides: 20.6 µmol/min/mg [Giffhorn 1983]
Subunits in Cereibacter sphaeroides: tetramer (4 * 38500, SDS-PAGE) [Giffhorn 1983]
Molecular weight in Cereibacter sphaeroides: 38500 Da (4 * 38500, SDS-PAGE) [Giffhorn 1983]; 158000 Da (gel filtration) [Giffhorn 1983]; 162000 Da (equilibrium sedimentation) [Giffhorn 1983]
pH optimum in Cereibacter sphaeroides: 8.4-9 [Giffhorn 1983]
pH range in Cereibacter sphaeroides: 7-10.6 (at pH 7.0 and 10.6: about 50% of activity maximum) [Giffhorn 1983]
Temperature optimum in Cereibacter sphaeroides: 50 °C [Giffhorn 1983]
pH stability in Cereibacter sphaeroides: 8.5 (30°C, 4 h, stable) [Giffhorn 1983]
Thermal stability in Cereibacter sphaeroides: 30 °C (half-life: 30 h) [Giffhorn 1983]; 50 °C (half-life: 120 min) [Giffhorn 1983]; 55 °C (half-life: 30 min) [Giffhorn 1983]; 60 °C (half-life: 9 min) [Giffhorn 1983]
Stability in Cereibacter sphaeroides: 10-40% loss of activity during repeated freezing and thawing [Giffhorn 1983]
Storage in Cereibacter sphaeroides: -20°C, stable for months [Giffhorn 1983]; 0°C, stable for 30 h, even at protein concentration below 1 mg/ml [Giffhorn 1983]
Purification in Cereibacter sphaeroides: bifunctional L-(+)-tartrate-D-(+)-malate dehydrogenase [Giffhorn 1983]

Protein in Pseudomonas fluorescens: UK-1 [Lähdesmäki 1980, Laehdesmaeki 1980]; studied in [Knichel 1982]
Substrates and products in Pseudomonas fluorescens: (R)-malate + NAD+ -> pyruvate + CO2 + NADH [Lähdesmäki 1980, Knichel 1982]; (R)-malate + NAD+ <=> pyruvate + CO2 + NADH + H+ [Knichel 1982]
Cofactors in Pseudomonas fluorescens: NAD+ [Lähdesmäki 1980, Knichel 1982, Laehdesmaeki 1980]
Metals and ions in Pseudomonas fluorescens: Mg2+ (Mn2+ or Mg2+ required) [Knichel 1982]; Mn2+ (Mn2+ or Mg2+ required) [Knichel 1982]
Inhibitors (-) in Pseudomonas fluorescens: 1,2-Butanedione [Lähdesmäki 1980]; N-ethylmaleimide (1 mM, 18% inactivation) [Lähdesmäki 1980]; p-chloromercuribenzoate (0.2 mM, 10% inactivation) [Lähdesmäki 1980]; ADP [Knichel 1982]; AMP [Knichel 1982]; ATP [Knichel 1982]; CoA [Knichel 1982]; D-lactate [Knichel 1982]; L-lactate [Knichel 1982]; meso-tartrate [Knichel 1982]; oxaloacetate [Knichel 1982]; iodoacetate (5 mM, 24% inhibition) [Laehdesmaeki 1980]; p-chloromercuribenzoate (0.5 mM, 45% inactivation) [Laehdesmaeki 1980]
KM in Pseudomonas fluorescens: 0.49 mM for NAD+ [Lähdesmäki 1980]; 2.2 mM for D-malate [Lähdesmäki 1980]; 0.08 mM for NAD+ [Knichel 1982]; 0.3 mM for (R)-malate [Knichel 1982]
Specific activity in Pseudomonas fluorescens: 13.02 µmol/min/mg [Lähdesmäki 1980]
Subunits in Pseudomonas fluorescens: tetramer (4 * 34000, SDS-PAGE) [Lähdesmäki 1980, Laehdesmaeki 1980]
Molecular weight in Pseudomonas fluorescens: 34000 Da (4 * 34000, SDS-PAGE) [Lähdesmäki 1980, Laehdesmaeki 1980]; 140000 Da (gel filtration) [Lähdesmäki 1980, Laehdesmaeki 1980]; 175000 Da (gel filtration, gradient gel electrophoresis) [Knichel 1982]
pH optimum in Pseudomonas fluorescens: 8.4 [Lähdesmäki 1980]; 8.1-8.8 [Knichel 1982]
Temperature optimum in Pseudomonas fluorescens: 57-60 °C [Knichel 1982]
Thermal stability in Pseudomonas fluorescens: NAD+ provides better protection against inactivation than D-malate or beta,beta-dimethyl-DL-malate [Lähdesmäki 1980]; 65 °C (2 min, 64% loss of activity) [Lähdesmäki 1980]
Stability in Pseudomonas fluorescens: NAD+ protects against heat inactivation and trypsinization but not against protein denaturants [Laehdesmaeki 1980]
Storage in Pseudomonas fluorescens: -70°C, pH 7.2, 1 mM EDTA [Lähdesmäki 1980, Laehdesmaeki 1980]
Purification in Pseudomonas fluorescens: partial [Knichel 1982]

Protein in Escherichia coli: studied in [Tsukatani 2005]; dmlA (P76251) [Lukas 2010]
Substrates and products in Escherichia coli: (R)-malate + NAD+ -> pyruvate + CO2 + NADH + H+ [Lukas 2010]
Metals and ions in Escherichia coli: Mg2+ (divalent cation required) [Lukas 2010]
Expression in Escherichia coli: down-regulated (addition of nitrate during anaerobic growth represses the expression of dmlA-lacZ about 2.2fold, but the expression is still higher than the expression under aerobic conditions. The presence of glucose during anaerobic growth represses dmlA expression to levels similar to those observed after nitrate addition, suggesting that there is some glucose repression (2.4fold)) [Lukas 2010]; up-regulated (in a wild-type background, D-malate and meso- and L-tartrate cause high levels of induction of dmlA-lacZ expression (up to 12.3fold). With L-malate, succinate, and D-tartrate there is only weak induction. Induction of dmlA encoding DmlA requires an intact dmlR gene, which encodes DmlR, a LysR-type transcriptional regulator) [Lukas 2010]; up-regulated (the expression of dmlA-lacZ at high levels is induced under anaerobic conditions in the presence of D-malate and is more than 5fold greater than the expression under aerobic conditions) [Lukas 2010]
pH optimum in Escherichia coli: 7.6 (assay at) [Lukas 2010]
Temperature optimum in Escherichia coli: 37 °C (assay at) [Lukas 2010]
Application in Escherichia coli: analysis (sequential fluorometric quantification of malic acid enantiomers in a single line flow-injection system using immobilized-enzyme reactors. An immobilized D-malate dehydrogenase (EC 1.1.1.83) reactor and an immobilized L-malate dehydrogenase (EC 1.1.1.40) reactor are introduced into the flowline in series. Sample and coenzyme (NAD+ or NADP+) are injected into the flow line by an open sandwich method. D-Malate is selectively oxidized by EC 1.1.1.83 when NAD+ is injected with a sample. When NADP+ is injected with a sample, L -malate is oxidized only by 1.1.1.40. NADH or NADPH produced by the immobilized-enzyme reactors is monitored fluorometrically at 455 nm) [Tsukatani 2005]
Names used in Escherichia coli: dmlA [Lukas 2010]

Protein in Pseudomonas putida: studied in [Knichel 1982]
Substrates and products in Pseudomonas putida: (R)-malate + NAD+ -> pyruvate + CO2 + NADH [Knichel 1982]
Cofactors in Pseudomonas putida: NAD+ [Knichel 1982]
Inhibitors (-) in Pseudomonas putida: ATP [Knichel 1982]; D-lactate [Knichel 1982]

Protein in Klebsiella aerogenes: studied in [Stern 1969, Knichel 1982]
Natural substrates and products in Klebsiella aerogenes: D-malate + NAD+ -> pyruvate + CO2 + NADH (induced by D-malate) [Stern 1969]
Substrates and products in Klebsiella aerogenes: (R)-malate + NAD+ -> pyruvate + CO2 + NADH [Stern 1969, Knichel 1982]
Cofactors in Klebsiella aerogenes: NAD+ [Stern 1969]

Protein in Salmonella enterica subsp. enterica serovar Typhimurium: studied in [Stern 1969]
Substrates and products in Salmonella enterica subsp. enterica serovar Typhimurium: (R)-malate + NAD+ -> pyruvate + CO2 + NADH [Stern 1969]
Cofactors in Salmonella enterica subsp. enterica serovar Typhimurium: NAD+ [Stern 1969]
Metals and ions in Salmonella enterica subsp. enterica serovar Typhimurium: Mg2+ (required) [Stern 1969]

Protein in Cereibacter sphaeroides Y: studied in [Giffhorn 1983]
Substrates and products in Cereibacter sphaeroides Y: (R)-malate + NAD+ -> pyruvate + CO2 + NADH [Giffhorn 1983]; bifunctional L(+)-tartrate dehydrogenase (decarboxylating) EC 1.1.1.93/EC 1.1.1.83 also catalyzes nonoxidative decarboxylation of L-tartrate [Giffhorn 1983]

Protein in Pseudomonas fluorescens UK-1: UK-1 [Lähdesmäki 1980, Laehdesmaeki 1980]
Substrates and products in Pseudomonas fluorescens UK-1: (R)-malate + NAD+ -> pyruvate + CO2 + NADH [Lähdesmäki 1980]

Protein in Pseudomonas aeruginosa: studied in [Knichel 1982]
Substrates and products in Pseudomonas aeruginosa: (R)-malate + NAD+ -> pyruvate + CO2 + NADH [Knichel 1982]

References:
[Lähdesmäki 1980] Lähdesmäki, M.; Mäntsälä, P. Comparison of D-malate and beta, beta-dimethylmalate dehydrogenases from Pseudomonas fluorescens UK-1 (1980), Biochim. Biophys. Acta, 613, 266-274.
[Ebbighausen 1984] Ebbighausen, H.; Giffhorn, F. A novel mechanism involved in the metabolism of the tartaric acid stereoisomers in Rhodopseudomonas sphaeroides: enzymatic conversion of meso-tartaric acid to D(-)-glyceric acid and CO2 (1984), Arch. Microbiol., 138, 338-344.
[Stern 1969] Stern, J.R.; O'Brien, R.W. Oxidation D-malic and beta-alkylmalic acids wild-type and mutant strains of Salmonella typhimurium and by Aerobacter aerogenes (1969), J. Bacteriol., 98, 147-151.
[Knichel 1982] Knichel, W.; Radler, F. D-Malic enzyme of Pseudomonas fluorescens (1982), Eur. J. Biochem., 123, 547-552.
[Laehdesmaeki 1980] Laehdesmaeki, M.; Maentsaelae, P. D-Malate dehydrogenase from pseudomonas fluorescens UK-1 (1980), Acta Chem. Scand. B, 34, 423-427.
[Giffhorn 1983] Giffhorn, F.; Kuhn, A. Purification and characterization of a bifunctional L-(+)-tartrate dehydrogenase-D-(+)-malate dehydrogenase (decarboxylating) from Rhodopseudomonas sphaeroides Y (1983), J. Bacteriol., 155, 281-290.
[Tsukatani 2005] Tsukatani, T.; Matsumoto, K. Sequential fluorometric quantification of malic acid enantiomers by a single line flow-injection system using immobilized-enzyme reactors (2005), Talanta, 65, 396-401.
[Lukas 2010] Lukas, H.; Reimann, J.; Kim, O.B.; Grimpo, J.; Unden, G. Regulation of aerobic and anaerobic D-malate metabolism of Escherichia coli by the LysR-type regulator DmlR (YeaT) (2010), J. Bacteriol., 192, 2503-2511.